Automatic matches of the figure's words to Homo sapiens gene names (unchecked): SIRT1, SIRT3, SUMO2, SUMO3, SENP5, CDK1, MST1
Automatic matches of the figure's words to Mus musculus gene names (unchecked): Sirt1, Sirt3, Sumo2, Sumo3, Senp5, Cdk1, Mst1

Caption: Cell signal transduction pathway acting on DRP1 and its role in heart disease.
Paper: Role of GTPase-Dependent Mitochondrial Dynamins in Heart Diseases. Jiangen Liu, et al. Front Cardiovasc Med. 2021;8:720085. PMC8514750, F4
Pathway figure: GTPase-Dependent Mitochondrial Dynamins in Heart Diseases
